Nicotinamide N-Methyltransferase in Acquisition of Stem Cell Properties and Therapy Resistance in Cancer
Nicotinamide N-Methyltransferase in Acquisition of Stem Cell Properties and Therapy Resistance in Cancer. Renata Novak Kujundžić, et al. Int J Mol Sci. 2021 Jun;22(11):5681. PMC8197977, F1

NAD+ biosynthesis pathways. Human dependency on vitamin B3, for NAD+synthesis, is based on high activity of alpha-amino-beta-carboxy-muconatesemialdehyde decarboxylase (ACMSD), which diverts alpha-amino-beta-carboxy-muconatesemialdehyde (ACMS) away from NAD+synthesis. Nicotinamide (NAM) is the main precursor for NAD+synthesis and the byproduct of NAD+-consuming enzymes. Under physiological conditions, de novo synthesis of NAD+ from tryptophan, in the kynurenine pathway, takes place mainly in the liver. The main dietary precursors for NAD+synthesis are nicotinic acid (NA), nicotinamide riboside (NR) and nicotinamide (NAM), collectively termed vitamin B3 or niacin. Endogenously, NAM is generated as a byproduct of NAD+-consuming reactions. Under physiological conditions, most of the NAM generated in NAD+-consuming reactions is recycled to NAD+. Nicotinamide N-methyltransferase (NNMT) is a safeguard, which in conditions of either overwhelming NAM generation in NAD+-consuming reactions, or dietary surplus, methylates NAM to prevent NAM’s inhibitory effect on PARPs and SIRTs.

Automatic matches of the figure's words to Homo sapiens gene names (unchecked): ACMSD, QPRT, NAPRT, NAMPT, NRK, NNMT
